# High-throughput cluster 388
Organism: Saccharomyces cerevisiae S288C
Source: YHTP2008, clusters from affinity purification and mass spectrometry

Subunits:
- KEM1
- YPR140W